# Na+-transporting NADH:ubiquinone oxidoreductase subunit B
KEGG ortholog K00347
Symbol: nqrB
EC: 7.2.1.1

Functional classification:
  KEGG Orthology (KO) > Not Included in Pathway or Brite > Unclassified: metabolism > Enzymes with EC numbers
  Enzymes > 7. Translocases > 7.2  Catalysing the translocation of inorganic cations > 7.2.1  Linked to oxidoreductase reactions > 7.2.1.1  NADH:ubiquinone reductase (Na+-transporting)

Genes in model organisms:
  Pseudomonas aeruginosa PAO1: nqrB

Cross-references:
  COG: COG1805
  GO: 0008137
  TC: 3.D.5.1

References:
  Nakayama Y et al. Identification of six subunits constituting Na+-translocating NADH-quinone reductase from the marine Vibrio alginolyticus. FEBS Lett 422:240-2 (1998) PMID:9490015
